Organism: Homo sapiens

Complexes listed under this subunit:
- [this subunit] x2 [PDB; PDB:5th7, PDB:4ij8, PDB:9cr7, PDB:6boz, PDB:5w1y]

Subunit: KMT5A